Organism: Escherichia coli K-12

Components:
- zinc(2+) (CHEBI:29105)
- kbaY (D-tagatose-1,6-bisphosphate aldolase subunit KbaY, UniProt P0AB74)
- kbaZ (D-tagatose-1,6-bisphosphate aldolase subunit KbaZ, UniProt P0C8K0)

EC: 4.1.2.40
Rhea reactions: RHEA:22948
Evidence: biological system reconstruction evidence based on inference from background scientific knowledge used in manual assertion (ECO:0005547)
References: PMID 11976750

Complex: KbaYZ tagatose-1,6-bisphosphate aldolase complex
Complex Portal accession: CPX-6022
Also called: D-tagatose 1,6-bisphosphate D-glyceraldehyde-3-phosphate-lyase (glycerone-phosphate-forming) complex; D-tagatose-1,6-bisphosphate triosephosphate lyase complex; agaYZ complex; kbaYZ complex

Catalyzes the reversible aldol condensation of dihydroxyacetone phosphate (CHEBI:16108) with glyceraldehyde 3-phosphate (CHEBI:17138) to produce tagatose 1,6-bisphosphate (CHEBI:16743) as a step in the catabolism of N-acetyl-galactosamine (CHEBI:28800) and D-galatosamine (CHEBI:28328).

Gene Ontology: tagatose-bisphosphate aldolase activity (GO:0009025); D-tagatose 6-phosphate catabolic process (GO:2001059); catalytic complex (GO:1902494)